TSHR
Organism: Homo sapiens
Protein name: Thyrotropin receptor

Ligands in cell-cell communication lists:
- TSHB (Thyrotropin subunit beta): listed by Baccin 2019 (via LIANA), CellCall (via LIANA), CellChatDB (via LIANA), CellChatDB v2, CellPhoneDB (via LIANA), CellPhoneDB v5, CellTalkDB, Cellinker (via LIANA), ConnectomeDB2025, EMBRACE (via LIANA), Guide to Pharmacology (via LIANA), HPMR (via LIANA), LIANA consensus, LRdb, NicheNet v1, NicheNet v2, OmniPath ligrecextra, Pavlicev 2017, Qiao 2014, Ramilowski 2015, connectomeDB2020, iTALK; TSH signalling; secreted signaling; KEGG: hsa04080; ligand-receptor; secreted ligand; literature supported; stimulation; PMID 15571461, 2558651, 35940205, 20181794, 35940204, 12045258
- CGA (Glycoprotein hormones alpha chain): listed by Baccin 2019 (via LIANA), CellCall (via LIANA), CellChatDB (via LIANA), CellChatDB v2, CellTalkDB, ConnectomeDB2025, Guide to Pharmacology (via LIANA), HPMR (via LIANA), LIANA consensus, LRdb, NicheNet v1, NicheNet v2, OmniPath ligrecextra, Ramilowski 2015, iTALK; TSH signalling; secreted signaling; KEGG: hsa04080; literature supported; stimulation; PMID 26198319, 32196115, 7919997, 35940205, 20181794, 35940204, 12045258, 15571461
- FN1 (Fibronectin): listed by Baccin 2019 (via LIANA), CellTalkDB, Cellinker (via LIANA), ConnectomeDB2025, EMBRACE (via LIANA), LIANA consensus, LRdb, NicheNet v1, NicheNet v2, OmniPath ligrecextra, Ramilowski 2015, connectomeDB2020, iTALK; secreted ligand; literature supported; predicted; PMID 11981027
- GPHA2 (Glycoprotein hormone alpha-2): listed by Baccin 2019 (via LIANA), CellTalkDB, Cellinker (via LIANA), ConnectomeDB2025, LIANA consensus, LRdb, NicheNet v1, NicheNet v2, OmniPath ligrecextra, Ramilowski 2015, connectomeDB2020, iTALK; secreted ligand; literature supported; stimulation; PMID 12045258
- CALR (Calreticulin): listed by Baccin 2019 (via LIANA), CellTalkDB, EMBRACE (via LIANA), LIANA consensus, LRdb, NicheNet v1, NicheNet v2, OmniPath ligrecextra, Ramilowski 2015, connectomeDB2020, iTALK; secreted ligand; literature supported; predicted; PMID 12383251, 16189514
- GNAS (Protein ALEX): listed by Baccin 2019 (via LIANA), CellTalkDB, Cellinker (via LIANA), EMBRACE (via LIANA), LIANA consensus, LRdb, NicheNet v2, OmniPath ligrecextra, Ramilowski 2015, connectomeDB2020, iTALK; secreted ligand; literature supported; PMID 9525885, 35940205, 35940204, 17891229
- GNAI2 (Guanine nucleotide-binding protein G(i) subunit alpha-2): listed by Baccin 2019 (via LIANA), CellTalkDB, Cellinker (via LIANA), EMBRACE (via LIANA), LIANA consensus, LRdb, OmniPath ligrecextra, Ramilowski 2015, connectomeDB2020, iTALK; plasma membrane ligand; literature supported; PMID 8552586, 17891229
- FSHB (Follitropin subunit beta): listed by CellCall (via LIANA), CellTalkDB, LIANA consensus, LRdb, NicheNet v1, NicheNet v2, OmniPath ligrecextra; predicted; PMID 32196115
- ADCYAP1 (Pituitary adenylate cyclase-activating polypeptide): listed by CellCall (via LIANA), CellTalkDB, LIANA consensus, LRdb, NicheNet v1, OmniPath ligrecextra; predicted; PMID 32196115
- ADM2 (Protein ADM2): listed by CellTalkDB, LIANA consensus, LRdb, NicheNet v1, NicheNet v2, OmniPath ligrecextra; predicted; PMID 32196115
- GCG (Pro-glucagon): listed by CellCall (via LIANA), CellTalkDB, LIANA consensus, LRdb, NicheNet v1, OmniPath ligrecextra; predicted; PMID 32196115
- GHRH (Somatoliberin): listed by CellTalkDB, LIANA consensus, LRdb, NicheNet v1, NicheNet v2, OmniPath ligrecextra; predicted; PMID 32196115
- GIP (Gastric inhibitory polypeptide): listed by CellCall (via LIANA), CellTalkDB, LIANA consensus, LRdb, NicheNet v1, OmniPath ligrecextra; predicted; PMID 32196115
- INSL3 (Insulin-like 3): listed by CellTalkDB, LIANA consensus, LRdb, NicheNet v1, NicheNet v2, OmniPath ligrecextra; predicted; PMID 32196115
- LHB (Lutropin subunit beta): listed by CellTalkDB, LIANA consensus, LRdb, NicheNet v1, NicheNet v2, OmniPath ligrecextra; predicted; PMID 32196115
- NPS (Neuropeptide S): listed by CellTalkDB, LIANA consensus, LRdb, NicheNet v1, NicheNet v2, OmniPath ligrecextra; predicted; PMID 32196115
- POMC (Pro-opiomelanocortin): listed by CellCall (via LIANA), CellTalkDB, LIANA consensus, LRdb, NicheNet v1, OmniPath ligrecextra; predicted; PMID 32196115
- PTH (Parathyroid hormone): listed by CellTalkDB, LIANA consensus, LRdb, NicheNet v1, NicheNet v2, OmniPath ligrecextra; predicted; PMID 32196115
- PTH2 (Tuberoinfundibular peptide of 39 residues): listed by CellTalkDB, LIANA consensus, LRdb, NicheNet v1, NicheNet v2, OmniPath ligrecextra; predicted; PMID 32196115
- PTHLH (Parathyroid hormone-related protein): listed by CellTalkDB, LIANA consensus, LRdb, NicheNet v1, NicheNet v2, OmniPath ligrecextra; predicted; PMID 32196115
- SCT (Secretin): listed by CellTalkDB, LIANA consensus, LRdb, NicheNet v1, NicheNet v2, OmniPath ligrecextra; predicted; PMID 32196115
- VIP (VIP peptides): listed by CellCall (via LIANA), CellTalkDB, LIANA consensus, LRdb, NicheNet v1, OmniPath ligrecextra; predicted; PMID 32196115
- ADM (Pro-adrenomedullin): listed by CellTalkDB, LIANA consensus, LRdb, NicheNet v1, OmniPath ligrecextra; predicted; PMID 32196115
- AVP (Vasopressin-neurophysin 2-copeptin): listed by CellTalkDB, LIANA consensus, LRdb, NicheNet v1, OmniPath ligrecextra; predicted; PMID 32196115
- CALCA (Calcitonin gene-related peptide 1): listed by CellTalkDB, LIANA consensus, LRdb, NicheNet v1, OmniPath ligrecextra; predicted; PMID 32196115
- CALCB (Calcitonin gene-related peptide 2): listed by CellTalkDB, LIANA consensus, LRdb, NicheNet v1, OmniPath ligrecextra; predicted; PMID 32196115
- CRH (Corticotropin-releasing hormone): listed by CellTalkDB, LIANA consensus, LRdb, NicheNet v1, OmniPath ligrecextra; predicted; PMID 32196115
- IAPP (Islet amyloid polypeptide): listed by CellTalkDB, LIANA consensus, LRdb, NicheNet v1, OmniPath ligrecextra; predicted; PMID 32196115
- RLN2 (Prorelaxin H2): listed by CellTalkDB, LIANA consensus, LRdb, NicheNet v1, OmniPath ligrecextra; predicted; PMID 32196115
- RLN3 (Relaxin-3): listed by CellTalkDB, LIANA consensus, LRdb, NicheNet v1, OmniPath ligrecextra; predicted; PMID 32196115
- GPHB5 (Glycoprotein hormone beta-5): listed by ConnectomeDB2025, LIANA consensus, NicheNet v2, connectomeDB2020; secreted ligand; PMID 16210345
- CGA+TSHB: listed by CellChatDB v2, CellPhoneDB v5, OmniPath ligrecextra; TSH signalling; non-protein signaling; Signaling by Choriogonadotropin; ligand-receptor; stimulation; PMID 12045259, 25905363
- GPHB5+GPHA2: listed by CellChatDB v2, CellPhoneDB v5; TSH signalling; non-protein signaling; ligand-receptor; PMID 12045258
- GPHA2+GPHB5: listed by OmniPath ligrecextra; PMID 12045258
- RLN1 (Prorelaxin H1): listed by NicheNet v1; predicted